Reaction: juvenile hormone III + Flavin + H2O = methyl (2E,6E)-farnesoate + Reduced flavin + O2
Not balanced or not checked.
Compounds:
- juvenile hormone III (MNXM2685; chebi:27493), C16H26O3, charge 0, SMILES COC(=O)/C=C(\C)CC/C=C(\C)CC[C@H]1OC1(C)C
- Flavin (MNXM729101; seedM:cpd11630), C12H9N4O2*, charge 0, SMILES [*]N1C2=CC(C)=C(C)C=C2N=C2C(=O)NC(=O)N=C21
- H2O (WATER; mnx:WATER), H2O, charge 0, SMILES [H]O[H]
- methyl (2E,6E)-farnesoate (MNXM5369; chebi:80535), C16H26O2, charge 0, SMILES COC(=O)/C=C(\C)CC/C=C(\C)CCC=C(C)C
- Reduced flavin (MNXM728242; seedM:cpd21035), C12H11N4O2*, charge 0, SMILES [*]N1C2=CC(C)=C(C)C=C2NC2C(=O)NC(=O)N=C21
- O2 (MNXM735438; chebi:15379), O2, charge 0, SMILES O=O

The same reaction in each source database:
- ModelSEED: O2 + Methyl farnesoate + Reduced flavin = H2O + H+ + Juvenile hormone III + Flavin

Names: methyl farnesoate epoxidase
EC numbers: 1.14.14.127 (methyl farnesoate epoxidase)
Source identifiers: ModelSEED rxn43729
MetaNetX MNXR185337
